Organism: Homo sapiens
Modification: polyubiquitination

Substrates and sites (the sources may list a subunit or partner of the modifying enzyme):
1. TP53: Lys291 [SIGNOR; PMID 19536131]; Lys292 [SIGNOR; PMID 19536131]

Enzyme: MKRN1
Protein name: E3 ubiquitin-protein ligase makorin-1